Organism: Polyodon spathula (North American paddlefish) (Squalus spathula)

Member: Cytochrome c oxidase subunit 1, gene mt-co1, UniProt P29650, EC 7.1.1.9
  4 Fe(II)-[cytochrome c] + O2 + 8 H(+)(in) => 4 Fe(III)-[cytochrome c] + 2 H2O + 4 H(+)(out) [RHEA:11436]
  Cofactors: heme, Cu cation
  Location: Mitochondrion inner membrane; Multi-pass membrane protein
  Function: Component of the cytochrome c oxidase, the last enzyme in the mitochondrial electron transport chain which drives oxidative phosphorylation. The respiratory chain contains 3 multisubunit complexes succinate dehydrogenase (complex II, CII), ubiquinol-cytochrome c oxidoreductase (cytochrome b-c1 complex, complex III, CIII) and cytochrome c oxidase (complex IV, CIV), that cooperate to transfer electrons derived from NADH and succinate to molecular oxygen, creating an electrochemical gradient over the inner membrane that drives transmembrane transport and the ATP synthase. Cytochrome c oxidase is the component of the respiratory chain that catalyzes the reduction of oxygen to water. Electrons originating from reduced cytochrome c in the intermembrane space (IMS) are transferred via the dinuclear copper A center (CU(A)) of subunit 2 and heme A of subunit 1 to the active site in subunit 1, a binuclear center (BNC) formed by heme A3 and copper B (CU(B)). The BNC reduces molecular oxygen to 2 water molecules using 4 electrons from cytochrome c in the IMS and 4 protons from the mitochondrial matrix.
  Evidence for the pathway: by similarity

Pathway: oxidative phosphorylation (energy metabolism) in Polyodon spathula (North American paddlefish) (Squalus spathula).
